GINsim logical model, repository albertoHdzE/CausalBool: PI3K_cell_cycle_apoptosis (part 2 of 3)

Cell cycle control model published by Sizek et al (2019) [1].
This Boolean model encompasses 87 components representing different molecular species and cellular processes involved in the regulation of cell proliferation versus apoptosis for a generic human cell. The authors conceived this complex model as an association of different functional modules:
- Growth Signalling module (green nodes): incorportates growth signalling pathways driving cell cycle commitment, responsible for modeling the dynamics of PI3K, AKT1, MAPK and mTORC.
- Restriction Switch (blue nodes): responsible for commitment to DNA synthesis.
- Origin Licensing switch (yellow nodes): responsible for licensing and firing of replication origins.
- Phase Switch (pink nodes): responsible for modeling cell cycle progression (G2 -> M -> G1). The switch was expanded to incorporate for the role of Polo like kinase 1 (Plk1) during mitosis.
- Apoptosis Switch (red nodes): responsible for modeling cell survival versus apoptosis.
- Cellular processes (orange nodes): helps to identify the phenotypic state and include some regulatory mechanisms.
The resulting model reproduces hyperactive PI3K-driven cytokinesis failure and genome duplication and predicts the molecular drivers responsible for these failures by linking hyperactive PI3K to mis-regulation of Polo-like kinase 1 (Plk1) expression late in G2.

- Emi1: levels 0-1. Logical rule: The model allows the sustained presence of Emi1 protein when it is either actively transcribed by E2F1 or lacks joint inhibition by pRB and p21. Degradation of Emi1 is mediated by Plk1 and CyclinB/Cdk1 complexes. In addition, it requires at least temporary co-localization of Emi1 with Plk1 at mitotic spindle poles [1].  Regulatory inputs: Emi1 is a direct transactional target of E2F1 [2,3]. Active retinoblastoma protein can block Emi1 transcription mediated by E2F1 [3]. p21 activation during DNA damage lead to a substantial decrease of Emi1 levels, not observed in p21-null cells
- FoxM1: levels 0-1. Logical rule: It is assumed that FoxM1 activity requires increased expression by Myc and activating phosphorylation by Cyclin E. Alternatively, FoxM1 activity can be sustained by potent Cdk2 / Cdk1 activity in G2 (supported by Cdc25A or Cdc25B), or a serial phosphorylation by Cyclin B / Cdk1 and Plk1 during mitosis.  Regulatory inputs: FoxM1 is a direct transcriptional target of c-Myc [1]. Cyclin E / Cdk2 complexes bind and phosphorylate FoxM1, potently inducing its transcriptional activity, which starts during S-phase [2]. In addition to Cyclin E / Cdk2, Cyclin A / Cdk2 complexes can also kee
- Cdc25A: levels 0-1. Logical rule: As the precise combinatorial regulation of Cdc25A throughput the cell cycle is unknown, the model assumes that accumulation of the Cdc25A protein requires transcriptional activation by both E2F1 in the absence of pRB and FoxM1 to override destruction by APC/CCdh1. Alternatively, one of the two transcription factors can drive Cdc25A accumulation in the absence of APC/CCdh1. In addition, stabilisation of Cdc25A either requires the absence of GSK3 and CHK1 (both of which promote its degradation), or stabilisation by Cdk activity.  Regulatory inputs: FoxM1 is a direct transcriptional
- CyclinA: levels 0-1. Logical rule: Cyclin A activity requires transcription (Cyclin_A mRNA) and the absence of degradation by phosphorylated (mitotic) pAPC. In addition, turning ON inactive Cyclin A requires activation of Cdk2 by Cdc25A [124] and the absence / Emi1-mediated inhibition of APC/ CCdh1. Once active, Cyclin A maintains its activity in the absence of overpowering influences driving its degradation. Namely, Cyclin A relies on either Emi1 or the absence of UbcH10 for its ability to keep inactive APC/CCdh1 in check. To overpower active APC/ CCdh1, Cyclin A requires both Emi1 and no UbcH10. The precise comb
- Wee1: levels 0-1. Logical rule: Wee1 is active in non-apoptotic cells undergoing DNA synthesis or subject to the single- strand damage checkpoint signaled by active CHK1. That said, Wee1 is blocked by Cyclin B / Cdk1 phosphorylation or Cyclin A / Cdk1 / Plk1 in the absence of CHK1.  Regulatory inputs: Caspase 3 cleaves and deactivates Wee1 [1]. During DNA replication Wee1 is activated by the checkpoint kinase Chk1 [2]. To model the sensitivity of Wee1 activation to ongoing DNA synthesis even in the absence of damage, our model turns on Wee1 immediately upon the start of DNA replication and maintains it until bo
- UbcH10: levels 0-1. Logical rule: The ubiquitin-conjugating enzyme (E2) UbcH10 is active in the absence of Cdh1. Alternatively, active UbcH10 is maintained in the presence of Cdh1 when some of its targets are present: Cdc20 OR CyclinA OR CyclinB [1].  Regulatory inputs: UbcH10 is degraded by APC/CCdh1. Active UbcH10 cannot be autoubiquitinated in the presence of APC/CCdh1 substrates and thus remains active. The presence of APC/CCdh1 substrates, including Cdc20, Cyclin A and Cyclin B inhibit the autoubiquitination of UbcH10 but not its function, thus preserving APC activity.
- CyclinB: levels 0-1. Logical rule: Cyclin B node is ON when the concentration of Cyclin B proteins is high (does not represent the activity of CyclinB/Cdk1 complexes). This occurs when Cyclin B is transcribed by FoxM1, maintained by FoxO3 transcription, and not undergoing APC-mediated degradation by APC/Cdc20 or APC/Cdh1.  Regulatory inputs: FoxM1 is a direct transcriptional regulator of Cyclin B1 [1,2]. FoxO3 is a direct transcriptional regulator of Cyclin B; its activation in G2 helps increase/maintain Cyclin B levels [3]. It is assumed that FoxO3 alone can only maintain, but not independently induce Cyclin B1 e
- Cdc25B: levels 0-1. Logical rule: Cdc25B activation requires transcription by FoxM1, centrosomal localization, and activation by Aurora A kinase on replicated centrosomes.  Regulatory inputs: FoxM1 is an essential inducer or Cdc25B [1]. Cdc25B is localized at centrosomes, where it is activated by Aurora A kinase [2]. As Aurora A itself is only recruited to duplicated, centrosomes before their separation [3], Cdc25B activation requires duplicated centrosome, which implies the completion of S-phase (f4N_DNA) in the model.
- Plk1: levels 0-1. Logical rule: Plk1 activity requires the absence of APC/CCdh1, transcription by FoxM1, or high Plk1 levels transcribed earlier by both FoxM1 and FoxO3 (see Plk1_H below) [1].  In addition, Plk1 activation requires phosphorylation by either CyclinB/Cdk1 during mitosis or Cyclin A / Cdk2 (aided by lack of Wee1 and Cdc25A) at the G2/M boundary [2].  Regulatory inputs: The majority of Plk1 is degraded in anaphase by the APC/CCdh1 complex [3] Plk1 is a direct transcriptional target of FoxM1 [4]. The model tracks the accumulauton of high-enough levels of Plk1 to survive APC/CCdh1 mediated destructio
- Cdc25C: levels 0-1. Logical rule: The model assumes that Cdc25C is active in cells with replicated DNA (see f4N_DNA → Cdc25C link). Its activation is initiated by a small, initially cytoplasmic pool of Cyclin B / Cdk1 activated by Cdc25B (not directly represented in our model) and further increased by Cdc25B itself, which translocates to the nucleus with the aid of Plk1. During mitosis, Plk1 potentiates the ability of Cyclin B / Cdk1 to maintain Cdc25C activity.  Regulatory inputs: Plk1-mediated phosphorylation of Cdc25C before mitotic entry is required as the initiating step of the Cdc25C / Cdk1 feedback loop [1
- Cdk1: levels 0-1. Logical rule: Full Cdk1 kinase activation requires its binding partner Cyclin B and the Cdc25C phosphatase, which maintains Cdk1 in an active dephosphorylated state. Cdk1 is inhibited by the checkpoint kinase CHK1, unless it is already full active and Wee1 kinase is inhibited.  Regulatory inputs: Full kinase activation of Cdk1 in our model requires it to complex with Cyclin B [1]. Cdk1 is subject to inhibitory phosphorylation by Wee1 or Myt1, while its dephosphorylation is carried out by activated Cdc25C [1, 2]. It is assumed that the presence of fully activated, nuclear Cdk1 is able to overco
- pAPC: levels 0-1. Logical rule: In line with evidence that Plk1 can aid full activation of APC/C, but Cdk1 appears to be the more potent inducer, the model requires both Cyclin B / Cdk1 and Plk1 to activate APC/C from an OFF state, but only Cdk1 activity to maintain it. In addition, ongoing phosphorylation of the functional APC/CCdc20 complex is no longer required.  Regulatory inputs: CyclinB/Cdk1 activation promotes APC/CCdc20 activity via APC/ C subunit phosphorylation [1]. In addition to Cyclin B / Cdk1 phosphorylation, full activation of the APC/CCdc20 complex also requires the kinase activity of Plk1 [2].
- Cdc20: levels 0-1. Logical rule: APC/Cdc20 complex formation is represented by the joint activity of Cdc20 and phosphorylated APC/C (pAPC). Cdc20 is thus ON in the presence of pAPC when both Emi1 and Cdh1 are absent (APC/Cdh1 is represented by the Cdh1 node, see below). In addition, Cdc20 activity requires either the absence of Mad2 at unattached kinetochores, or the absence of Cdc20 phosphorylation by Cyclin B / Cdk1 or by Cyclin A / Cdk2 complexes to potentiate the interaction between Mad2 and Cdc20. and pAPC is ON (present and phosphorylated) [1].  Regulatory inputs: APC/Cdh1 complexes degrade Cdc20, leading
- Cdh1: levels 0-1. Logical rule: APC/Cdh1 activity requires the absence of Cyclin Dependent kinase phosphorylation by Cyclin B / Cdk1, or Cyclin A / Cdk2 aided by further inhibition of Cdh1 by Emi1, or ongoing Cdk2 activation by Cdc25A in the absence of Emi1.  Regulatory inputs: Cyclin B / Cdk1 complexes phosphorylate Cdh1, blooming its ability to bind APC/C and inhibiting APC/Cdh1 activity [1]. Active Cyclin A / Cdk1,2 complexes phosphorylate Cdh1 during S, G2 and early mitosis, impairing its interaction with APC/C until late stages of mitosis when Cdk1/2 activity falls [2]. As the model does not include a sepa
- Replication: levels 0-1. Logical rule: The Replication node represents ongoing DNA synthesis. This requires a non-apoptotic cell, licensed pre-replication complexes (Pre_RC). The start of DNA synthesis requires E2F1-meditated transcription of the genes that help execute it, as well as the firing of the first round of replication origins by Cyclin E / Cdk2. Once ongoing, replication is sustained by Cyclin A / Cdk2 and Cdc25A, aided by E2F1 and terminated by completion of a full round of synthesis (f4N_DNA).  Regulatory inputs: Caspase-activated DNAase (CAD) destroys DNA, preventing ongoing replication. Ongoing DNA repl
- f4N_DNA: levels 0-1. Logical rule: 4N DNA content is reached via the completion of Replication (via the firing of the last round of replication origins by Cyclin A / Cdk complexes) and maintained in non-apoptotic cells the absence of a contractile ring (marked by Ect2), driving cytokinesis.  Regulatory inputs: Caspase-activated DNAase (CAD) destroys DNA, preventing maintenance of a double DNA content. DNA content is doubled by the process of Replication. Replication can only complete DNA synthesis and produce double DNA content if the availability of licensed replication origins is not blocked [1]. Cyclin A / Cdk1
- U_Kinetochores: levels 0-1. Logical rule: The U_Kinetochores node  is ON from the moment the nuclear envelope is dissolved in prometaphase and the mitotic spindle starts to form, until all kinetochores are properly attached. In addition to the presence of unattached kinetochores, U_Kinetochores = ON requires attached sister chromatics, the absence of APC/CCdh1 activity. It is turned on my CyclinB/Cdk1 and remains on until the spindle is complete (or it is destroyed by APC/CCdh1).  Regulatory inputs: Metaphase requires replicated sister chromatids (f4N_DNA), held together by their kinetochores, face in opposing directions
- Mad2: levels 0-1. Logical rule: The  spindle assembly checkpoint (SAC) is represented via the Mad2 kinetochore-binding protein. Mad2 is active as long as the cell has at least one unattached kinetochore and it is responsible for keeping Cdc20 sequestered from APC/C. By keeping APC at bay until the spindle is complete, Mad2 is required for the proper timing of anaphase [1].  Regulatory inputs: The Mad2 SAC protein is active and potent in the presence of even a single unattached kinetochore [1]. Mad2 is inhibited by SAC passage, marked by the completion of the spindle and proper attachment of all kinetochore [1].
- A_Kinetochores: levels 0-1. Logical rule: The completed spindle, represented by the A_Kinetochores node, requires replicated and attached sister chromatids (f4N_DNA) and the absence of APC/C activity. It turns on when the process of spindle assembly (U_Kinetochores) is completed by active Plk1 localized to unattached kinetochores in the presence of ongoing Cyclin B / Cdk1 activity and it remains on until anaphase (APC/C activation).  Regulatory inputs: Completion of the mitotic spindle requires replicated and attached sister chromatids (f4N_DNA). APC/CCdh1 destroys the spindle by triggering anaphase via the degradation o
- Plk1_H: levels 0-1. Logical rule: The ON state of Plk1_H encodes the short-lived memory of a sufficiently large active Plk1 pool to temporarily survive Plk1 destruction by APC/CCdh1 [1], recruit Ect2 to the central spindle, and thus aid the completion of cytokinesis [2]. Thus, Plk1_H requires ongoing Plk1 activation and transcription by FoxM1, and either induction by FoxO3 or FoxO1, or prior accumulation.  Regulatory inputs: Active mitotic Plk1 is a prerequisite for the accumulation of the larger active Plk1 pool denoted by Plk1_H. Plk1 is a direct transcriptional target of FoxM1; loss of FoxM1 severely reduces P
- Ect2: levels 0-1. Logical rule: Ect2 activaiton at the spindle midzone represents the step of cytokinesis in our model. Thus, Ect2 requires f4N_DNA, high Plk1 activity, as well as Cdh1 for the assembly of a normal spindle midzone. Finally, Ect2 cannot be recruited to the mid zone before anaphase is completed.  Regulatory inputs: Formation of a spindle midzone, where Ect2 accumulates in preparation of cytokinesis requires recently separated sister chromatids (4N DNA content). Plk1 activity in telophase (Plk1_H) is required for the recruitment of Ect2 to the central spindle [1]. APC/Cdh1 -mediated destruction of
- Casp8: levels 0-1. Logical rule: Pro-Caspase 8 may be cleaved independently by DISC (DR4_5) or Caspase 3.  Regulatory inputs: Trail-bound (active) DR4 and DR5 receptors trigger the assembly of the pro-apoptotic death-inducing signaling complex (DISC), which binds a cluster of pro-Caspase 8 proteins and initiates their cleavage into active Caspase 8 [1]. Caspase 3 indirectly activates Caspase 8 by cleaving Caspase 6 [200], which, in turn, cleaves Caspase 8 [2].
- Casp2: levels 0-1. Logical rule: Pro-caspase 2 is cleaved and activated by Caspase 3, or by failed cytokinesis marked by the presence of unattached kinetochores, an active SAC, and the absence of active Cyclin B / Cdk1 complexes to phosphorylate and inhibit Caspase 2.  Regulatory inputs: Caspase 2 is a target of Caspase 3, as its inhibition severely limits Caspase 2 cleavage during apoptosis [1,2]. Although the precise molecular mechanism by which Caspase 2 is activated during prolonged or stalled mitosis is unclear, its activation platform, the PIDDosome, has been localized to unattached kinetochores [204]. Eve
- MCL_1: levels 0-1. Logical rule: Caspase 3 or 2-mediated destruction of MCL-1 must be absent for MCL-1 to be ON. Avoiding degradation via GSK3 requires the GSK3-weakenjng presence of basal AKT activity (AKT_B) [1] and either ERK-mediated stabilization, or the absence of its repressor E2F1. Finally, during mitotic arrest (U_Kinetochores), MCL-1 is deactivated by CyclinB / Cdk1 phosphorylation, which shields it from the PPA2-mediated dephosphorylation of its degradation-targeting sites [2].  Regulatory inputs: Caspase 3 cleaves and deactivated MCL-1 [3]. Caspase 2 activation destabilizes the MCL-1 protein [4]. Dur
- BCLXL: levels 0-1. Logical rule: BCLXL activity requires the absence of Caspase 3. In addition, BAD can block BCLXL when BCL2 is also OFF. Finally, mitotic BCLXL can be inhibited by Cdk1 activity if either BCL2, MCL-1, or Plk1 are OFF. In the absence of Plk1, loss of either BCL2 or MCL-1 can result in BCLXL inhibition (even without Cdk1 phosphorylation), as it is assumed that its targets are no longer competitively bound by its family members.  Regulatory inputs: BCL-xL is cleaved and deactivated by Caspase 3 [1]. Bad can bind BCL-xL and displace it from BAX, thus deactivating it [2]. BCL2 competes with BCL-xL f
- BCL2: levels 0-1. Logical rule: It is assumed that BCL2 as ON in the absence of Caspase 3, BAD, BIM or BIK. This choice makes BCL2 the most sensitive of the three family members to activation of its three inhibitors. In addition, mitotic BCL2 is blocked by Cdk1 if both BCL-xL and MCL-1 are OFF. In the absence of Plk1, loss of either BCL2 or MCL-1 can result in BCL-2 inhibition (even without Cdk1 phosphorylation), as it is assumed that its targets are no longer competitively bound by its family members.  Regulatory inputs: BCL2 is cleaved and deactivated by Caspase 3 [1]. BCL2 competes with BCL-xL for BAD bindin
- BAD: levels 0-1. Logical rule: BAD is ON when cleaved by Caspase 3, or in the complete absence of survival signals (AKT, ERK or S6K). Alternatively, BAD can be cleaved and activated by Caspase 8 in the absence of strong survival signaling. This inhibitory survival signal is modelled as either the combined activity of ERK, S6K and (at least) basal AKT, or high AKT in the joint presence of ERK and basal AKT (indicating that AKT_H will not drop by the next time-step).  Regulatory inputs: Caspase 3 cleaves BAD, generating a more potently apoptotic fragment [1]. Caspase 8 is also able to cleave BAD, generating a mo
- BIK: levels 0-1. Logical rule: BIK is free to activate its target, BAX, only when it is not sequestered by any of the three BCL-2 family proteins in our model [1].  Regulatory inputs: BCL2 binds BIK; they mutually inhibit each other [2]. BCLXL also binds BIK; they mutually inhibit each other [3]. MCL-1 also binds BIK; they mutually inhibit each other [1].
- BIM: levels 0-1. Logical rule: BIM’s pro-apoptotic activity requires expression driven by FoxO3 and aided by GSK3 and the absence of all three inhibitory BCL2 family proteins.  Regulatory inputs: FoxO3 is a transcriptional activator of BIM [1]. GSK3 kinase is likely required for the AP1-dependent expression of BIM [2]. The MEK/ERK pathway represses BIM protein levels, likely via transcriptional repression [3]. BLC2 binds BIM and inhibits its apoptotic activity [4]. BLC-XL binds BIM and inhibits its apoptotic activity [4]. MCL-1 binds BIM and inhibits its apoptotic activity [5].
- BID: levels 0-1. Logical rule: BID is truncated in response to Caspase 8 activation. In addition, Caspase 2 can also promote BID activation once all three pro-apoptotic BCL2 family proteins are blocked.  Regulatory inputs: In response to TRAIL (or FAS ligand), the initiator caspase 8 cleaves BID to its active truncated form [1-3]. Caspase 2 cleaves BID to its active truncated form [4] All three anti-apoptotic BCL2 proteins (BCL2, BCL-xL and MCL-1) sequesters BID into stable complexes, preventing them from activating BAX or BAK [5].
- BAK: levels 0-1. Logical rule: BAK is preferentially activated by BID compared to BIM [1], and  it is less responsive to sequestration by BCL2 than the other two anti-apoptotic BCL2 family proteins [2,3]. Hence it is assumed that BAK turns ON when stimulated by BID if one or more BCL2 family proteins are absent, or if BIM or BIK are also present. In contrast, BIM or BIK only activate BAK if BCLXL and MCL-1 are absent (BCL-2 alone cannot block them).  Regulatory inputs: Activated (truncated) BID binds to mitochondrial BAK, resulting in its activation and oligomerization in the mitochondrial membrane, followed b
- BAX: levels 0-1. Logical rule: BAX is preferentially activated by BIM compared to BID [1] and it is less responsive to sequestration by MCL-1 than the other two anti-apoptotic BCL2 family proteins [2,3].  It is thus assumed that BAX turns ON when stimulated by BIM if one or more BCL2 family proteins are absent, or if BID or BIK are also present. In contrast, BID or BIK only activate BAK if BCL2 and BCLXL are absent (MCL-1 alone cannot block them).  Regulatory inputs: BAX is preferentially activated by BIM compared to BID, but BID can also promote BAK oligomerization [1]. BIK can aid the activation of both BAK
- Cyto_C: levels 0-1. Logical rule: Cytochrome C release from mitochondria requires the oligomerization of either BAK or BAX [1].  Regulatory inputs: BAX oligomerization at the mitochondrial membrane triggers MOMP, which results in the release of cytochrome C from mitochondria [2,3]. BAK oligomerization at the mitochondrial membrane triggers MOMP, which results in the release of cytochrome C from mitochondria [1].
- SMAC: levels 0-1. Logical rule: SMAC/Diablo release from mitochondria requires the oligomerization of either BAK or BAX [1,2].  Regulatory inputs: BAX oligomerization at the mitochondrial membrane triggers MOMP, which results in the release of cytochrome C from mitochondria [1,2]. BAK oligomerization at the mitochondrial membrane triggers MOMP, which results in the release of cytochrome C from mitochondria [1,2].
- IAPs: levels 0-1. Logical rule: Inhibitor of Apoptosis Proteins (IAPs) are active in the absence of SMAC/Diablo inhibition, or following AKT_H mediated up regulation (this protection from SMAC requires peak or oncogenic AKT activity).  Regulatory inputs: cIAP-2 and XIAP are both transcriptionally up-regulated in response to strong PI3K/AKT1 activation [1] SMAC / Diablo binds tightly to IAP proteins and blocks their ability to inhibit Caspase 3 [2].